MNXR164454: abieta-7,13-dien-18-ol hydroxylase

Reaction: dehydroabietate + 2 an oxidized flavin + 3 H2O = 2 a reduced flavin + 2 O2 + dehydroabietadienol
Not balanced or not checked.
Compounds:
- dehydroabietate (MNXM1108389; chebi:58621), C20H27O2, charge -1, SMILES CC(C)C1=CC=C2C(=C1)CC[C@H]1[C@](C)(C(=O)[O-])CCC[C@]21C
- an oxidized flavin (MNXM729100; chebi:60531), C12H8N4O2*, charge -1, SMILES [*]N1C2=CC(C)=C(C)C=C2N=C2C(=O)[N-]C(=O)N=C21
- H2O (WATER; mnx:WATER), H2O, charge 0, SMILES [H]O[H]
- a reduced flavin (MNXM728238; chebi:62787), C12H11N4O2*, charge 0, SMILES [*]N1C2=CC(C)=C(C)C=C2NC2=C1NC(=O)NC2=O
- O2 (MNXM735438; chebi:15379), O2, charge 0, SMILES O=O
- dehydroabietadienol (MNXM738350; metacycM:CPD-8722), C20H30O, charge 0, SMILES CC(C)C1=CC=C2C(=C1)CCC1[C@](C)(CO)CCC[C@]21C
EC numbers: 1.14.14.145 (abieta-7,13-dien-18-ol hydroxylase)

The same reaction in each source database:
- MetaCyc RXN-19786: dehydroabietadienol + 2 a reduced [NADPH-hemoprotein reductase] + 2 dioxygen => dehydroabietate + 2 an oxidized [NADPH-hemoprotein reductase] + 3 H2O + H+
